Regulon: Rmet_4647 regulon
Organism: Ralstonia metallidurans CH34
Source: RegPrecise 3
Regulator type: Transcription factor
Regulation mode: repressor
Size: 4 genes in 2 operons
Method: comparative genomics reconstruction; positions are relative to the first gene's start codon
Regulator family: LacI
Regulator locus tag: Rmet_4647
Regulog: Rmet_4647 - Ralstonia

Regulated operons:
- Rmet_4646-Rmet_4645-PF02627. Site: CACGGAAAACGATTCCACAT at 54 (score 5.7). Genes: Rmet_4646: Probable short-chain dehydrogenase; Rmet_4645: Putative extra-cytoplasmic solute receptor; PF02627 (Rmet_4644): Putative decarboxylase.
- Rmet_4647. Site: ATGTGGAATCGTTTTCCGTG at -85 (score 5.7). Genes: Rmet_4647: Predicted transcriptional regulator, LacI family.
